CDC65 (SGD:S000006690)
Organism: Saccharomyces cerevisiae S288C
Type: Gene Ontology causal activity model

Annotated activities:
- CDC65 acts in translational elongation [curator inference: PMID 9023104]
- CDC65 acts in mitochondrial translational elongation [genetic interaction: PMID 15706032]
- CDC65 acts in regulation of protein localization to nucleus [mutant phenotype: PMID 25527290]
- CDC65 has triplet codon-amino acid adaptor activity [match to sequence model: PMID 9023104]
Other statements:
- CDC65 (located in cytosol) [direct assay: PMID 15706032]
- CDC65 (located in mitochondrion) [direct assay: PMID 15706032]